Relations of Homo sapiens 18-carboxy-19,20-dinor-leukotriene E4 in Recon X, through Pathway Commons
The pairs below are inferred automatically from reactions and complexes. Any citations are for those, not for the pair itself.

18-carboxy-19,20-dinor-leukotriene E4 reacts with coenzyme A(4-) [PMID 11673457].